KRTAP5-4 (Homo sapiens): relations recorded in Comparative Toxicogenomics Database
Gene-to-gene relations here were derived automatically, often by joining two papers through a shared chemical. They need not mean that one gene acts on the other.

KRTAP5-4 is affected by CGP 52608 [PMID 28238834]; Resveratrol [PMID 23557933]; benzo[a]pyrene [PMID 27901495].
KRTAP5-4 is in a complex with RORA.